A KEGG ortholog group

Pathways:
* Spliceosome (map03040)

Functional classification:
* KEGG Orthology (KO) > Brite Hierarchies > Protein families: genetic information processing > Spliceosome
* KEGG Orthology (KO) > Brite Hierarchies > RNA family > Non-coding RNAs
* Spliceosome > Splicing related RNAs
* Non-coding RNAs > Small non-coding RNA > Small nuclear RNA

This ortholog is U1 spliceosomal RNA.
KEGG ortholog K14276
Symbol: U1snRNA

Genes in model organisms:
* Homo sapiens (human): RNVU1-8, RNVU1-4, RNVU1-14, RNVU1-15, RNVU1-20, RNVU1-17, RNVU1-3, RNVU1-1, RNVU1-6, RNVU1-19, 124903120, 124904122, 124904613, RNVU1-28, RNVU1-31, RNVU1-27, RNVU1-26, RNVU1-30, 124904631, 124904634, 124905321, 124905573, 124905574, 124905809, RNVU1-18, RNVU1-7, RNU1-3, RNU1-2, RNU1-1, RNU1-4, RNVU1-2A
* Mus musculus (house mouse): Gm25587, Gm25682, Gm22739, Gm26110, Gm24405, Gm22068, Gm26121, Gm22513, Gm22634, Gm23804, Gm25679, Gm26444, Gm22317, Gm24305, Gm24924, Gm26244, Gm23238, Gm23322, Gm25189, Gm26505, Gm25890, Gm22614, Gm24830, Gm57479, Gm23686, Gm24136, Gm23511, Gm23330, Gm23467, Gm26361, Gm22042, Gm25581, Gm24671, Gm25818, Gm26264, Gm23510, Rnu1a1, Rnu1b1, Rnu1b2, Rnu1b6
* Drosophila melanogaster (fruit fly): snRNA:U1:95Cc, snRNA:U1:95Ca, snRNA:U1:21D, snRNA:U1:82Eb, snRNA:U1:95Cb
* Arabidopsis thaliana (thale cress): U1.10, U1.14p, U1.5, U1.7, U1.6, U1.2, U1.12p, U1.4, U1.9, U1.8
* Rattus norvegicus (rat): 120093291, 120093942, 120095385, 120095396, 120095407, 120095418, 120098041, 120098346, 120098443, 120099425, 120100156, 120101322, Rnvu1-6, 120101355, Rnu1-24, Rnu1-136

References:
* Seraphin B et al. A U1 snRNA:pre-mRNA base pairing interaction is required early in yeast spliceosome assembly but does not uniquely define the 5' cleavage site. EMBO J 7:2533-8 (1988) PMID:3056718
* Denison RA and Weiner AM. Human U1 RNA pseudogenes may be generated by both DNA- and RNA-mediated mechanisms. Mol Cell Biol 2:815-28 (1982) PMID:6085956
